Polfurmetinib (USAN)
KEGG drug D13097

Properties:
Formula: C18H20FN3O4S
Exact mass: 393.1159
Mol weight: 393.43

Efficacy:
Antineoplastic, Mitogen-activated extracellular signal-regulated kinase (MEK) inhibitor

Targets:
MAP2K (MEK)

Pathways of the targets:
MAPK signaling pathway (hsa04010)
ErbB signaling pathway (hsa04012)
Ras signaling pathway (hsa04014)

Class:
Antineoplastic
DG03137  MEK inhibitor

Classification:
Drug groups > Antineoplastic > DG03137  MEK inhibitor
Target-based classification of drugs > Protein kinases > Serine/threonine kinases > STE group > MAP2K (MEK)

Cross-references:
CAS: 2845151-86-0
PubChem: 508750767
